Quantification of the input-response function of LAT:Grb2:SOS assembly in TCR signaling
Phosphotyrosine-mediated LAT assembly on membranes drives kinetic bifurcation in recruitment dynamics of the Ras activator SOS. William Y. C. Huang, et al. Proc Natl Acad Sci U S A. 2016 Jul 19;113(29):8218-8223. PMC4961118, Fig. 1

Quantification of the input-response function of LAT:Grb2:SOS assembly in TCR signaling. Schematic of TCR signaling pathway (Top) and the in vitro-reconstituted system (Bottom). Engagement of TCR with pMHC results in phosphorylation of LAT, which triggers assembly reaction on the cytoplasmic side of the plasma membrane. LAT assembly promotes SOS membrane recruitment and activation, which propagates downstream signals. To quantitatively assess the input-response function at the LAT signaling node, the signaling geometry of LAT is reconstituted on supported membranes. Phosphorylation of LAT is triggered by membrane-bound tyrosine kinase Hck, which results in Grb2 recruitment. The assembly reaction is initiated by the addition of SOS proline-rich domain and can be reversed by tyrosine phosphatase, YopH.

Text mining of the figure suggests these Homo sapiens genes: GRB2, ZAP70, LAT, HCK
